Polypeptide chain elongation in Glaesserella parasuis serovar 5 (strain SH0165) (Haemophilus parasuis)

Class: Protein biosynthesis

Member: Elongation factor P, gene efp (HAPS_0175), UniProt B8F3G9
  Location: Cytoplasm
  Function: Involved in peptide bond synthesis. Alleviates ribosome stalling that occurs when 3 or more consecutive Pro residues or the sequence PPG is present in a protein, possibly by augmenting the peptidyl transferase activity of the ribosome. Modification of Lys-34 is required for alleviation.
  Evidence for the pathway: by sequence model
